MNXR156790: Gly-Phe exchange

Reaction: Gly-Phe [side 1] = Gly-Phe [side 2]
Mass and charge balanced. Transport between compartments.
Compounds:
- Gly-Phe (MNXM1093062; biggM:gly_phe)

The same reaction in each source database:
- BiGG EX_gly_phe_e (Gly-Phe exchange): Gly-Phe [model boundary] = Gly-Phe [extracellular]
